Thioredoxin-disulfide reductase (SEED subsystem)

A scenario is the conversion of a defined substrate into a defined product. Each reaction list is pooled over the scenarios named above it and their alternative paths, so a single conversion may use only some of its reactions.

Scenario: Thioredoxin Reduction
  NADPH + H+ + trdox <=> NADP + trdrd (EC 1.6.4.5, 1.8.1.9)